Equation: (+-)-trans-acenaphthene-1,2-diol + 2 NADP(+) = acenaphthene-1,2-dione + 2 NADPH + 2 H(+)
Left side:
- (+-)-trans-acenaphthene-1,2-diol [(±)-trans-acenaphthene-1,2-diol]: CHEBI:28395; formula C12H10O2, charge 0; SMILES O[C@@H]1c2cccc3cccc(c23)[C@H]1O
- 2 x NADP(+) [NADP(3−)]: CHEBI:58349; formula C21H25N7O17P3, charge -3; SMILES NC(=O)c1ccc[n+]([C@@H]2O[C@H](COP(=O)([O-])OP(=O)([O-])OC[C@H]3O[C@@H](n4cnc5c(N)ncnc54)[C@H](OP(=O)([O-])[O-])[C@@H]3O)[C@@H](O)[C@H]2O)c1
Right side:
- acenaphthene-1,2-dione [acenaphthoquinone]: CHEBI:15342; formula C12H6O2, charge 0; SMILES O=C1C(=O)c2cccc3cccc1c23
- 2 x NADPH [NADPH(4−)]: CHEBI:57783; formula C21H26N7O17P3, charge -4; SMILES NC(=O)C1=CN([C@@H]2O[C@H](COP(=O)([O-])OP(=O)([O-])OC[C@H]3O[C@@H](n4cnc5c(N)ncnc54)[C@H](OP(=O)([O-])[O-])[C@@H]3O)[C@@H](O)[C@H]2O)C=CC1
- 2 x H(+) [hydron]: CHEBI:15378; formula H, charge 1; SMILES [H+]
Reaction SMILES (left to right): O[C@@H]1C2=C3C(=CC=C2)/C=C\C=C/3[C@H]1O.NC(=O)C1=CC=C[N+]([C@@H]2O[C@H](COP(=O)([O-])OP(=O)([O-])OC[C@H]3O[C@@H](N4C=NC5=C4N=CN=C5N)[C@H](OP(=O)([O-])[O-])[C@@H]3O)[C@@H](O)[C@H]2O)=C1.NC(=O)C1=CC=C[N+]([C@@H]2O[C@H](COP(=O)([O-])OP(=O)([O-])OC[C@H]3O[C@@H](N4C=NC5=C4N=CN=C5N)[C@H](OP(=O)([O-])[O-])[C@@H]3O)[C@@H](O)[C@H]2O)=C1>>O=C1C(=O)/C2=C/C=C\C3=C2C1=CC=C3.NC(=O)C1=CN([C@@H]2O[C@H](COP(=O)([O-])OP(=O)([O-])OC[C@H]3O[C@@H](N4C=NC5=C4N=CN=C5N)[C@H](OP(=O)([O-])[O-])[C@@H]3O)[C@@H](O)[C@H]2O)C=CC1.NC(=O)C1=CN([C@@H]2O[C@H](COP(=O)([O-])OP(=O)([O-])OC[C@H]3O[C@@H](N4C=NC5=C4N=CN=C5N)[C@H](OP(=O)([O-])[O-])[C@@H]3O)[C@@H](O)[C@H]2O)C=CC1.[H+].[H+]
Status: approved, chemically balanced.

Enzyme classification: EC 1.10.1.1, trans-acenaphthene-1,2-diol dehydrogenase
Gene Ontology function: GO:0047062 trans-acenaphthene-1,2-diol dehydrogenase activity
Cross-references: MetaCyc 1.10.1.1-RXN; KEGG R04059
Comment: Published in: Hopkins, R.P., Drummond, E.C. and Callaghan, P. Dehydrogenation of trans-acenaphthene-1,2-diol by liver cytosol preparations. Biochem. Soc. Trans. 1 (1973) 989–991.
Rhea entry RHEA:22184.
